RHEA:17709: 4-hydroxybenzoate polyprenyltransferase

Enzyme classification: EC 2.5.1.39, 4-hydroxybenzoate polyprenyltransferase
Equation: all-trans-nonaprenyl diphosphate + 4-hydroxybenzoate = 4-hydroxy-3-(all-trans-nonaprenyl)benzoate + diphosphate
Participants:
- all-trans-nonaprenyl diphosphate [all-trans-nonaprenyl diphosphate(3−)]: CHEBI:58391; formula C45H73O7P2, charge -3; SMILES CC(C)=CCC/C(C)=C/CC/C(C)=C/CC/C(C)=C/CC/C(C)=C/CC/C(C)=C/CC/C(C)=C/CC/C(C)=C/CC/C(C)=C/COP(=O)([O-])OP(=O)([O-])[O-]
- 4-hydroxybenzoate: CHEBI:17879; formula C7H5O3, charge -1; SMILES O=C([O-])c1ccc(O)cc1
- 4-hydroxy-3-(all-trans-nonaprenyl)benzoate [4-hydroxy-3-all-trans-nonaprenylbenzoate]: CHEBI:84502; formula C52H77O3, charge -1; SMILES CC(C)=CCC/C(C)=C/CC/C(C)=C/CC/C(C)=C/CC/C(C)=C/CC/C(C)=C/CC/C(C)=C/CC/C(C)=C/CC/C(C)=C/Cc1cc(C(=O)[O-])ccc1O
- diphosphate [diphosphate(3−)]: CHEBI:33019; formula HO7P2, charge -3; SMILES O=P([O-])([O-])OP(=O)([O-])O
Reaction SMILES (left to right): CC(C)=CCC/C(C)=C/CC/C(C)=C/CC/C(C)=C/CC/C(C)=C/CC/C(C)=C/CC/C(C)=C/CC/C(C)=C/CC/C(C)=C/COP(=O)([O-])OP(=O)([O-])[O-].O=C([O-])C1=CC=C(O)C=C1>>CC(C)=CCC/C(C)=C/CC/C(C)=C/CC/C(C)=C/CC/C(C)=C/CC/C(C)=C/CC/C(C)=C/CC/C(C)=C/CC/C(C)=C/CC1=CC(C(=O)[O-])=CC=C1O.O=P([O-])([O-])OP(=O)([O-])O
Status: approved, chemically balanced.
Gene Ontology function: GO:0008412 4-hydroxybenzoate polyprenyltransferase activity
Cross-references: MetaCyc 2.5.1.39-RXN; KEGG R07273
Specific form of: an all-trans-polyprenyl diphosphate + 4-hydroxybenzoate = a 4-hydroxy-3-(all-trans-polyprenyl)benzoate + diphosphate (RHEA:44504)

Enzymes curated in Swiss-Prot (5 proteins, 5 organisms):
- Homo sapiens (Human): COQ2, 4-hydroxybenzoate polyprenyltransferase, mitochondrial (Q96H96; physiological direction left-to-right; experimental; PMID:15153069)
- Synechocystis sp. (strain ATCC 27184 / PCC 6803 / Kazusa): plqA, 4-hydroxybenzoate solanesyltransferase (Q55500; experimental; PMID:22166075)
- Bos taurus (Bovine): COQ2, 4-hydroxybenzoate polyprenyltransferase, mitochondrial (Q2KIQ4; physiological direction left-to-right; by similarity)
- Mus musculus (Mouse): Coq2, 4-hydroxybenzoate polyprenyltransferase, mitochondrial (Q66JT7; physiological direction left-to-right; curator inference; PMID:20526342)
- Rattus norvegicus (Rat): Coq2, 4-hydroxybenzoate polyprenyltransferase, mitochondrial (Q499N4; physiological direction left-to-right; curator inference; PMID:20526342)

Literature: PMID:2295606, PMID:22166075
